One subsystem of OptFlux repository model iRR1083, a genome-scale metabolic model of Salmonella enterica subsp. enterica serovar Typhimurium str. LT2: 7 reactions and 9 genes.

1. 5 methyltetrahydropteroyltriglutamate homocysteine S methyltransferase, EC 2.1.1.14
   5 Methyltetrahydropteroyltri L glutamate + L Homocysteine -> L Methionine + Tetrahydropteroyltri L glutamate  (cytosol)
   Genes: metE

2. N methyltryptophan oxidase, EC 1.5.3.2
   H2O + N methyltryptophan + O2 -> Formaldehyde + Hydrogen peroxide + L Tryptophan  (cytosol)
   Genes: solA

3. formyltetrahydrofolate deformylase, EC 3.5.1.10
   10 Formyltetrahydrofolate + H2O -> Formate + H + 5 6 7 8 Tetrahydrofolate  (cytosol)
   Genes: purU

4. Glycine Cleavage System, EC 1.4.4.2, 1.8.1.4, 2.1.2.10
   Glycine + NAD+ + 5 6 7 8 Tetrahydrofolate -> CO2 + 5 10 Methylenetetrahydrofolate + Nicotinamide adenine dinucleotide reduced + Ammonium  (cytosol)
   Genes: gcvH and gcvP and gcvT and lpdA

5. methylenetetrahydrofolate dehydrogenase NADP, EC 1.5.1.5
   5 10 Methylenetetrahydrofolate + NADP+ <-> 5 10 Methenyltetrahydrofolate + Nicotinamide adenine dinucleotide phosphate reduced  (cytosol)
   Genes: folD

6. methenyltetrahydrofolate cyclohydrolase, EC 3.5.4.9
   H2O + 5 10 Methenyltetrahydrofolate <-> 10 Formyltetrahydrofolate + H  (cytosol)
   Genes: folD

7. 5 10 methylenetetrahydrofolate reductase NADH, EC 1.5.1.20
   2 H + 5 10 Methylenetetrahydrofolate + Nicotinamide adenine dinucleotide reduced -> 5 Methyltetrahydrofolate + NAD+  (cytosol)
   Genes: metF

Genes: purU, gcvH, gcvP, gcvT, lpdA, folD, metF, metE, solA

Subsystem: Folate Metabolism